Organism: Helicobacter acinonychis (strain Sheeba)

Sub-pathway: biotin from 7,8-diaminononanoate
Step 2 of 2: Biotin synthase, gene bioB (Hac_1730), UniProt Q17VA0, EC 2.8.1.6
  (4R,5S)-dethiobiotin + (sulfur carrier)-SH + 2 reduced [2Fe-2S]-[ferredoxin] + 2 S-adenosyl-L-methionine = (sulfur carrier)-H + biotin + 2 5'-deoxyadenosine + 2 L-methionine + 2 oxidized [2Fe-2S]-[ferredoxin] [RHEA:22060]
  Cofactors: [4Fe-4S] cluster, [2Fe-2S] cluster
  Evidence for the pathway: by sequence model

Pathway: biotin biosynthesis (cofactor biosynthesis) in Helicobacter acinonychis (strain Sheeba).
